Caption: Identified biosynthetic pathway leading to galanthamine. Solid green arrows denote biosynthetic steps elucidated and experimentally validated in this study using authentic standards, whereas dashed green arrows indicate reactions supported by biochemical evidence but awaiting confirmation with purified reference compounds. Enzymes shown in bold pink represent functionally characterized proteins, while pink subscript annotations indicate candidate enzymes whose activities require further validation with authentic standards. Orange arrows and labels correspond to previously characterized enzymatic steps. Black arrows annotated by enzyme class represent hypothetical transformations that remain uncharacterized. Green dotted circles mark methylation sites and brown circles indicate reduction sites, with filled circles representing the corresponding post‐enzymatic products. Reactions enclosed within the orange box highlight pathway steps experimentally confirmed in the present study. MT, methyltransferase; NADPH, nicotinamide adenine dinucleotide phosphate; SAM, S‐adenosylmethionine
Paper: A Golgi‐localized N‐methyltransferase and reversible aldo–keto reductases coordinate dual terminal routes in galanthamine biosynthesis. Basanta Lamichhane, et al. Plant J. 2026 Jun 27;126(6). PMC13310175, F8
Pathway figure: Identified biosynthetic pathway leading to galanthamine
